Pathway figure: Advances in recent patent and clinical trial drug development for Alzheimer’s disease
Paper: Advances in recent patent and clinical trial drug development for Alzheimer’s disease. Haibin Liu, et al. Pharm Pat Anal. ;3(4):429-447. PMC4465887, F1
Text mining of the figure suggests these Homo sapiens genes: APP, ACHE, NCSTN

Caption: Aβ peptides are derived from APP. APP can be processed by amyloidogenic and nonamyloidogenic pathways which lead to different outcomes. In a nonamyloidogenic pathway, APP is initially cleaved by α-secretase to release sAPP-α and the left fragment is further processed by γ-secretase complex. In the amyloid pathway, APP is cleaved by β-secretase followed by γ-secretase complex to produce Aβ40/42, sAPP-β and AICD. Aβ42 has a high potential to aggregate to form toxic Aβ oligomers which cause the impairment of synapses and neurons. The Aβ oligomers increase the influx of Ca2+ and other different ions resulting in membrane depolarization. These results affect the function of different receptors and channels such as NAMDR, AMPAR and VDCC. In addition, the elevated Ca2+ can affect the modulation of tau-phosphorylating kinases such as GSK3β and CDK5, and result in the hyperphosphorylation of tau and the subsequent NFTs. Aβ also cause ER stress and mitochondria dysfunction by increase of ROS and Ca2+ dysregulation, which finally lead to dysfunction, degeneration and death of neurons. Based on the mechanisms and underlying targets associated with AD, some promising therapeutics designated by medicine bottles are under development, such as cholinergic drugs, amyloid-targeted therapies as well as drugs to target tau protein, mitochondrial function and neurotrophins.Aβ: Amyloid β; AD: Alzheimer’s disease; AICD: Amyloid intracellular domain; AMPAR: α-amino-3-hydroxy-5-methyl-4-isoxazolepropionic acid receptors; APP: Amyloid precursor protein; CDK5: Cell division protein kinase 5; ER: Endoplasmic reticulum; GSK3β: Glycogen synthase 3β; NAMDR: N-methyl D-aspartate receptors; NFTs: Neurofibrillary tangles; ROS: Reactive oxygen species; sAPP-α: Soluble APP fragment α; sAPP-β: Soluble APP-β; VDCC: Voltage-dependent calcium channels.
